DJ-1-SNCA complex, high molecular weight complex

Organism: Homo sapiens

Subunits
Protein deglycase DJ-1 (PARK7, UniProt Q99497), EC 3.1.2.-; 3.5.1.-. Protein deglycase that repairs methylglyoxal- and glyoxal-glycated amino acids and proteins, and releases repaired proteins and lactate or glycolate, respectively. Deglycates cysteines, arginines and lysines residues in proteins, and thus reactivates these proteins by reversing glycation by glyoxals. Acts on early glycation intermediates (hemithioacetals and aminocarbinols), preventing the formation of advanced glycation endproducts (AGE) (PubMed:25416785). Plays an important role in cell protection against oxidative stress and cell death acting as oxidative stress sensor and redox-sensitive chaperone and protease; functions probably related to its primary function (PubMed:17015834, PubMed:20304780, PubMed:18711745, PubMed:12796482, PubMed:19229105, PubMed:25416785). It is involved in neuroprotective mechanisms like the stabilization of NFE2L2 and PINK1 proteins, male fertility as a positive regulator of androgen signaling pathway as well as cell growth and transformation through, for instance, the modulation of NF-kappa-B signaling pathway (PubMed:12612053, PubMed:15502874, PubMed:14749723, PubMed:17015834, PubMed:21097510, PubMed:18711745). Its involvement in protein repair could also explain other unrelated functions. Eliminates hydrogen peroxide and protects cells against hydrogen peroxide-induced cell death (PubMed:16390825). Required for correct mitochondrial morphology and function as well as for autophagy of dysfunctional mitochondria (PubMed:19229105, PubMed:16632486). Plays a role in regulating expression or stability of the mitochondrial uncoupling proteins SLC25A14 and SLC25A27 in dopaminergic neurons of the substantia nigra pars compacta and attenuates the oxidative stress induced by calcium entry into the neurons via L-type channels during pacemaking (PubMed:18711745). Regulates astrocyte inflammatory responses, may modulate lipid rafts-dependent endocytosis in astrocytes and neuronal cells (PubMed:23847046). Binds to a number of mRNAs containing multiple copies of GG or CC motifs and partially inhibits their translation but dissociates following oxidative stress (PubMed:18626009). Metal-binding protein able to bind copper as well as toxic mercury ions, enhances the cell protection mechanism against induced metal toxicity (PubMed:23792957).
Alpha-synuclein (SNCA, UniProt P37840). May be involved in the regulation of dopamine release and transport. Soluble protein, normally localized primarily at the presynaptic region of axons, which can form filamentous aggregates that are the major non amyloid component of intracellular inclusions in several neurodegenerative diseases (synucleinopathies). Induces fibrillization of microtubule- associated protein tau. Reduces neuronal responsiveness to various apoptotic stimuli, leading to a decreased caspase-3 activation